Ortholog: 5-hydroxydodecatetraenal polyketide synthase CpkA
KEGG ortholog K23365
Symbol: cpkA
EC: 2.3.1.281

[Reactions catalysed]
* 6 Malonyl-CoA + 5 NADPH + NADH + 6 H+ <=> (2E,5S,6E,8E,10E)-5-Hydroxydodeca-2,6,8,10-tetraenal + 6 CoA + 5 NADP+ + NAD+ + 6 CO2 + 4 H2O (R12337)
